Models for SUR-6 PP2A-B function in the vulval induction pathway
A PP2A regulatory subunit positively regulates Ras-mediated signaling during Caenorhabditis elegans vulval induction. Derek S. Sieburth, et al. Genes Dev. 1999 Oct 1;13(19):2562-2569. PMC317062, Figure 2

Models for SUR-6 PP2A-B function in the vulval induction pathway. (A) SUR-6 PP2A-B is likely to regulate the activity of a PP2A core complex composed of a C and A subunit to influence Ras signaling. SUR-6 PP2A-B is a positive regulator of Ras signaling, so SUR-6 could function either to activate the PP2A core, which in turn activates Ras signaling, or to inhibit the PP2A core that normally inhibits Ras signaling. Potential targets for SUR-6 PP2A-B-regulated PP2A activity include LIN-45 Raf and KSR-1. (B) Model for the signal transduction pathway regulated by SUR-6. The receptor tyrosine kinase LET-23 is activated by an inductive signal that leads to the activation of LET-60 Ras. Ras–GTP recruits Raf kinase to the membrane and Raf phosphorylates and activates the MEK-2 MEK/MPK-1 MAPK kinase cascade. We showed that SUR-6 PP2A-B positively regulates signaling at a branch point at the level of Ras or Raf. KSR-1 and SUR-6 may work together to strengthen Ras pathway output during vulval cell fate specification.

Possible Caenorhabditis elegans genes, matched automatically to the figure's text: let-23, sur-6, let-60, ksr-1, lin-45, mek-2, mpk-1
